Organism: Ruegeria pomeroyi (strain ATCC 700808 / DSM 15171 / DSS-3) (Silicibacter pomeroyi)

Member: D-alanine--D-alanine ligase, gene ddl (SPO1201), UniProt Q5LU57, EC 6.3.2.4
  2 D-alanine + ATP = D-alanyl-D-alanine + ADP + phosphate + H(+) [RHEA:11224]
  Cofactors: Mg(2+), Mn(2+)
  Location: Cytoplasm
  Function: Cell wall formation.
  Evidence for the pathway: by sequence model
Member: Phospho-N-acetylmuramoyl-pentapeptide-transferase, gene mraY (SPO1184), UniProt Q5LU74, EC 2.7.8.13
  UDP-N-acetyl-alpha-D-muramoyl-L-alanyl-gamma-D-glutamyl-meso-2,6-diaminopimeloyl-D-alanyl-D-alanine + di-trans,octa-cis-undecaprenyl phosphate = di-trans,octa-cis-undecaprenyl diphospho-N-acetyl-alpha-D-muramoyl-L-alanyl-D-glutamyl-meso-2,6-diaminopimeloyl-D-alanyl-D-alanine + UMP [RHEA:28386]
  Cofactors: Mg(2+)
  Location: Cell inner membrane; Multi-pass membrane protein
  Evidence for the pathway: by sequence model
Member: UDP-N-acetylglucosamine 1-carboxyvinyltransferase, gene murA (SPOA0137), UniProt Q5LL90, EC 2.5.1.7
  phosphoenolpyruvate + UDP-N-acetyl-alpha-D-glucosamine = UDP-N-acetyl-3-O-(1-carboxyvinyl)-alpha-D-glucosamine + phosphate [RHEA:18681]
  Location: Cytoplasm
  Function: Cell wall formation. Adds enolpyruvyl to UDP-N-acetylglucosamine.
  Evidence for the pathway: by sequence model
Member: UDP-N-acetylenolpyruvoylglucosamine reductase, gene murB (SPO1200), UniProt Q5LU58, EC 1.3.1.98
  UDP-N-acetyl-alpha-D-muramate + NADP(+) = UDP-N-acetyl-3-O-(1-carboxyvinyl)-alpha-D-glucosamine + NADPH + H(+) [RHEA:12248]
  Cofactors: FAD
  Location: Cytoplasm
  Function: Cell wall formation.
  Evidence for the pathway: by sequence model
Member: UDP-N-acetylmuramate--L-alanine ligase, gene murC (SPO1196), UniProt Q5LU62, EC 6.3.2.8
  UDP-N-acetyl-alpha-D-muramate + L-alanine + ATP = UDP-N-acetyl-alpha-D-muramoyl-L-alanine + ADP + phosphate + H(+) [RHEA:23372]
  Location: Cytoplasm
  Function: Cell wall formation.
  Evidence for the pathway: by sequence model
Member: UDP-N-acetylmuramoylalanine--D-glutamate ligase, gene murD (SPO1187), UniProt Q5LU71, EC 6.3.2.9
  UDP-N-acetyl-alpha-D-muramoyl-L-alanine + D-glutamate + ATP = UDP-N-acetyl-alpha-D-muramoyl-L-alanyl-D-glutamate + ADP + phosphate + H(+) [RHEA:16429]
  Location: Cytoplasm
  Evidence for the pathway: by sequence model
Member: UDP-N-acetylglucosamine--N-acetylmuramyl-(pentapeptide) pyrophosphoryl-undecaprenol N-acetylglucosamine transferase, gene murG (SPO1195), UniProt Q5LU63, EC 2.4.1.227
  di-trans,octa-cis-undecaprenyl diphospho-N-acetyl-alpha-D-muramoyl-L-alanyl-D-glutamyl-meso-2,6-diaminopimeloyl-D-alanyl-D-alanine + UDP-N-acetyl-alpha-D-glucosamine = di-trans,octa-cis-undecaprenyl diphospho-[N-acetyl-alpha-D-glucosaminyl-(1->4)]-N-acetyl-alpha-D-muramoyl-L-alanyl-D-glutamyl-meso-2,6-diaminopimeloyl-D-alanyl-D-alanine + UDP + H(+) [RHEA:31227]
  Location: Cell inner membrane; Peripheral membrane protein; Cytoplasmic side
  Evidence for the pathway: by sequence model
Member: Glutamate racemase, gene murI (SPO1875), UniProt Q5LS93, EC 5.1.1.3
  L-glutamate = D-glutamate [RHEA:12813]
  Function: Provides the (R)-glutamate required for cell wall biosynthesis.
  Evidence for the pathway: by sequence model

Pathway: peptidoglycan biosynthesis (cell wall biogenesis) in Ruegeria pomeroyi (strain ATCC 700808 / DSM 15171 / DSS-3) (Silicibacter pomeroyi).
